Reaction class: C4a-C8x:O4a+*-*+C8y:C2b-C8x; C6a-C8y:O6a+*-*+C8x:C2c+O6a-C8y+O1a
KEGG reaction class RC00387 (atom-type changes at the reaction centre, the different atoms and the matched atoms)

Substrate-product pairs:
Catechol / 2-Hydroxymuconate semialdehyde
2,3-Dihydroxybenzoate / 3-Carboxy-2-hydroxymuconate semialdehyde
3,4-Dihydroxybenzoate / 4-Carboxy-2-hydroxymuconate semialdehyde
3,4-Dihydroxy-L-phenylalanine / 4-(L-Alanin-3-yl)-2-hydroxy-cis,cis-muconate 6-semialdehyde
3,4-Dihydroxy-L-phenylalanine / 4,5-seco-Dopa
3-Hydroxyanthranilate / 2-Amino-3-carboxymuconate semialdehyde
2-Aminophenol / 2-Aminomuconate semialdehyde
3-Chlorocatechol / 3-Chloro-2-hydroxymuconic semialdehyde

Reactions:
Catechol + Oxygen <=> 2-Hydroxymuconate semialdehyde (R00816)
2,3-Dihydroxybenzoate + Oxygen <=> 3-Carboxy-2-hydroxymuconate semialdehyde (R01507)
3,4-Dihydroxybenzoate + Oxygen <=> 4-Carboxy-2-hydroxymuconate semialdehyde (R01632)
3,4-Dihydroxy-L-phenylalanine + Oxygen <=> 4-(L-Alanin-3-yl)-2-hydroxy-cis,cis-muconate 6-semialdehyde (R02075)
3-Hydroxyanthranilate + Oxygen <=> 2-Amino-3-carboxymuconate semialdehyde (R02665)
2-Aminophenol + Oxygen <=> 2-Aminomuconate semialdehyde (R05405)
3-Chlorocatechol + Oxygen <=> 3-Chloro-2-hydroxymuconic semialdehyde (R07827)
3,4-Dihydroxy-L-phenylalanine + Oxygen <=> 4,5-seco-Dopa (R08836)

Pathways:
Tyrosine metabolism (rn00350)
Chlorocyclohexane and chlorobenzene degradation (rn00361)
Benzoate degradation (rn00362)
Tryptophan metabolism (rn00380)
Polycyclic aromatic hydrocarbon degradation (rn00624)
Aminobenzoate degradation (rn00627)
Betalain biosynthesis (rn00965)
Metabolic pathways (rn01100)
Biosynthesis of secondary metabolites (rn01110)
Microbial metabolism in diverse environments (rn01120)
Degradation of aromatic compounds (rn01220)
Biosynthesis of cofactors (rn01240)

Orthologs:
catechol 2,3-dioxygenase [EC:1.13.11.2] (K00446)
3-hydroxyanthranilate 3,4-dioxygenase [EC:1.13.11.6] (K00452)
biphenyl-2,3-diol 1,2-dioxygenase [EC:1.13.11.39] (K00462)
protocatechuate 4,5-dioxygenase, alpha chain [EC:1.13.11.8] (K04100)
protocatechuate 4,5-dioxygenase, beta chain [EC:1.13.11.8] (K04101)
catechol 2,3-dioxygenase [EC:1.13.11.2] (K07104)
2,3-dihydroxy-p-cumate/2,3-dihydroxybenzoate 3,4-dioxygenase [EC:1.13.11.- 1.13.11.14] (K10621)
2-aminophenol/2-amino-5-chlorophenol 1,6-dioxygenase subunit alpha (K15058)
2-aminophenol/2-amino-5-chlorophenol 1,6-dioxygenase subunit beta [EC:1.13.11.74 1.13.11.76] (K15059)
4,5-DOPA dioxygenase extradiol [EC:1.13.11.-] (K15777)
